13,14-dihydro-15-oxo-prostaglandin E2 (Homo sapiens): relations recorded in Comparative Toxicogenomics Database

13,14-dihydro-15-oxo-prostaglandin E2 is produced from 15-dehydro-prostaglandin E2 [PMID 17449869, 19000823].